MYCL (Homo sapiens): relations recorded in Comparative Toxicogenomics Database
Pathway Commons computed the links between genes from records about chemicals. Many just mean that two genes share a chemical or a treatment in the cited papers.

MYCL has its expression controlled by NOG [PMID 27188386]; TGFB1 [PMID 30165855].
MYCL is affected by 17beta-estradiol [PMID 30165855, 31614463]; 2,3,7,8-tetrachlorodibenzodioxine [PMID 11489354, 24058054, 26290441]; Licochalcone B [PMID 33647349]; S-(1,2-dichlorovinyl)-L-cysteine [PMID 35811015]; benzo[a]pyrene [PMID 22610609, 27901495, 32234424]; bisphenol A [PMID 30816183, 32528016, 34947998, 37244401]; calcitriol [PMID 16002434, 21592394]; copper(II) sulfate [PMID 19549813]; dioxygen [PMID 30381462]; dorsomorphin [PMID 27188386]; formaldehyde [PMID 27664576]; hydroquinone [PMID 31256213]; leflunomide [PMID 28988120]; lipopolysaccharide [PMID 35811015, 35953652]; mercury dibromide [PMID 26272509, 27188386]; methotrexate [PMID 24449571]; methylarsonous acid [PMID 16507463]; methylmercury chloride [PMID 28001369]; nickel sulfate [PMID 16780908]; niclosamide [PMID 36318118]; p-chloromercuribenzoic acid [PMID 26272509, 27188386]; perfluorooctanoic acid [PMID 36326898]; phenylmercury acetate [PMID 26272509, 27188386]; silicon dioxide [PMID 25351596]; sodium arsenite [PMID 12016162, 17077188, 29301061].
MYCL is affected by sunitinib [PMID 31533062]; testosterone [PMID 21592394, 33359661]; trichostatin A [PMID 24935251, 26272509, 27188386, 28542535]; urethane [PMID 28818685]; valproic acid [PMID 23179753, 24383497, 24935251, 26272509, 27188386].